Fighting Thyroid Cancer with Microgravity Research.
Fighting Thyroid Cancer with Microgravity Research. Marcus Krüger, et al. Int J Mol Sci. 2019 May;20(10):2553. PMC6566201, F6

Semantic analysis of factors involved in spheroid formation: (A) Protein-protein regulation of follicular thyroid cancer cells exposed to µg; (B) Direct protein interactions; (C) Gene interaction of various differentially regulated genes of thyroid cancer cells exposed to µg conditions. Connecting lines indicate binding, arrows show directed interaction; green lines with ‘+’ signs point to an enhancing effect, red lines with perpendicular bars indicate inhibition. Networks were built up using Pathway Studio v.11 (Elsevier, Amsterdam, The Netherlands).

Text mining of the figure suggests these Homo sapiens genes: MMP2, IL6, CTCF, VCAM1, EGF, VEGFA, FN1, PXN, ARF6, PTK2, PRKCA, VCL, RELA, CPNE1, PRKACA, IL15, PFN1, TGM2, SPP1, IL17A, FGF17, CCL2, CXCL8, LCN2, EN1
